HMGA2
Type: protein
Organism: Homo sapiens
Identifier: P52926
Protein name: High mobility group protein HMGI-C

Targets:
1. HMGA2 up-regulates Apoptosis (phenotype) (indirect). PMID 25300915
2. HMGA2 down-regulates E4F1 by binding. PMID 14645522
3. HMGA2 increases the expression of CCNA2 by transcriptional regulation (indirect). PMID 14645522
4. HMGA2 increases the expression of SNAI1 by transcriptional regulation. PMID 18832382
5. HMGA2 increases the expression of TWIST1 by transcriptional regulation. PMID 18832382
6. HMGA2 represses the expression of SCNN1A by transcriptional regulation (indirect). PMID 11390395